Compound: 2,3,7,8-Tetrachlorodibenzodioxin
KEGG compound C07557
Also called: Tetrachlorodibenzodioxin; 2,3,7,8-Tetrachlorodibenzo-p-dioxin; TCDD; PCDD 48

[Properties]
Formula: C12H4Cl4O2
Exact mass: 319.8965
Mol weight: 321.96

[Pathways]
Dioxin degradation (map00621)
Cushing syndrome (map04934)
Chemical carcinogenesis - receptor activation (map05207)
Chemical carcinogenesis - reactive oxygen species (map05208)

[Networks]
Nuclear receptor signaling (cancer) (nt06227)

[Classification]
Endocrine disrupting compounds > Dioxins and dioxin-like compounds > PCDDs

[Cross-references]
CAS: 1746-01-6
PubChem: 9760
ChEBI: 28119
NIKKAJI: J3.677C
